BMP9 Crosstalk with the Hippo Pathway Regulates Endothelial Cell Matricellular and Chemokine Responses
BMP9 Crosstalk with the Hippo Pathway Regulates Endothelial Cell Matricellular and Chemokine Responses. Kira Young, et al. PLoS One. 2015;10(4):e0122892. PMC4409298, F7

We hypothesize that BMP9 regulates the expression and secretion of matricellular proteins, CYR61 and CTGF, via crosstalk between the BMP (endoglin, ALK1, and SMAD1/5) and Hippo (Zyxin, YAP1, SMAD) signaling pathways. We suggest that the secretion of CYR61/CTGF regulates the composition and function of focal adhesion proteins, cell migration and ECM remodeling, and acts as a key effector of BMP9 signaling via the HHT target genes, ALK1 and endoglin.

Automatic matches of the figure's words to Homo sapiens gene names (unchecked): CCL2, YAP1, SMAD5, SMAD1
